CM_PM19804630_MB6::Activation_Raf1 (Virtual Cell model, repository virtualcell/vcdb)

cloned from 'CM_PM19804630_MB6::Activation_Raf1' owned by user ModelBrick
cloned from 'Agarwal CM_PM######_MB6::Orton2009 - ModelBrick_Raf1' owned by user savi06
cloned from 'Orton2009 - ModelBrick_Raf1' owned by user mblinov
cloned from 'Orton2009 - ModelBrick_Raf1' owned by user cab15130


Species
- species_4: symbol Ras_act; initial 0
- species_6: symbol Raf1_act; initial 0
- species_7: symbol Raf1_inact; initial 120000
- species_16: symbol Akt_act; initial 0
- species_27: symbol Raf1_PPtase; initial 120000

Reactions
1. Raf1_Activation: species_7 => species_6
   modifier: species_4 (raises the rate)
   rate = (Kcat_act * Ras_act * Raf1_inact / (km_act + Raf1_inact))
   in cell
2. Raf1_Deactivation: species_6 => species_7
   modifier: species_27 (raises the rate)
   rate = (Kcat_inact_PPt * Raf1_PPtase * Raf1_act / (km_inact_PPt + Raf1_act))
   in cell
3. Raf1_Deactivation_Akt: species_6 => species_7
   modifier: species_16 (raises the rate)
   rate = (Kcat_inact_Akt * Akt_act * Raf1_act / (km_inact_Akt + Raf1_act))
   in cell

Parameters
km_act = 62464.6 mmol.ml-1; Kcat_act = 0.884096 min-1; Kcat_inact_PPt = 0.126329 min-1; km_inact_PPt = 1061.71 mmol.ml-1; Kcat_inact_Akt = 15.1212 min-1; km_inact_Akt = 119355 mmol.ml-1